Sfrp1 (MGI:MGI:892014)
GO-CAM causal activity model. Organism: Mus musculus.

Annotated activities:
- Sfrp1 has Wnt-protein binding [sequence orthology: PMID 17462603]
- Sfrp1 acts causally upstream of or within negative regulation of gene expression [mutant phenotype: PMID 19850029]
- Sfrp1 acts causally upstream of or within negative regulation of ossification [mutant phenotype: PMID 19254787]
- Sfrp1 acts causally upstream of or within development of primary male sexual characteristics [genetic interaction: PMID 19100252]
- Sfrp1 acts causally upstream of or within positive regulation of fat cell differentiation [sequence orthology: PMID 12055200]
- Sfrp1 acts causally upstream of or within negative regulation of osteoblast differentiation [mutant phenotype: PMID 14976225]
- Sfrp1 acts causally upstream of or within negative regulation of JUN kinase activity [genetic interaction: PMID 19300477]
- Sfrp1 acts causally upstream of or within Wnt signaling pathway (part of somitogenesis; occurs in head paraxial mesenchyme) [genetic interaction: PMID 18257070]
- Sfrp1 acts causally upstream of or within actin cytoskeleton organization [sequence orthology: PMID 18156211]
- Sfrp1 acts causally upstream of or within neural tube development [genetic interaction: PMID 19850029]
- Sfrp1 acts causally upstream of or within negative regulation of canonical Wnt signaling pathway [genetic interaction: PMID 17462603, PMID 18257070, PMID 19850029]
- Sfrp1 acts causally upstream of or within negative regulation of BMP signaling pathway [genetic interaction: PMID 19850029]
- Sfrp1 acts causally upstream of or within male gonad development (results in development of testis) [genetic interaction: PMID 19100252]
- Sfrp1 acts causally upstream of or within digestive tract morphogenesis [genetic interaction: PMID 19300477]
- Sfrp1 acts causally upstream of or within prostate epithelial cord arborization involved in prostate glandular acinus morphogenesis [mutant phenotype: PMID 18371946]
- Sfrp1 acts causally upstream of or within regulation of branching involved in prostate gland morphogenesis [mutant phenotype: PMID 18371946]
- Sfrp1 acts causally upstream of or within hemopoiesis (results in development of bone marrow) [mutant phenotype: PMID 19664990]
- Sfrp1 acts causally upstream of or within somitogenesis [genetic interaction: PMID 16467359]
- Sfrp1 acts causally upstream of or within anterior/posterior pattern specification (occurs in embryo) [genetic interaction: PMID 16467359]
- Sfrp1 acts causally upstream of or within Wnt signaling pathway, planar cell polarity pathway [direct assay: PMID 18371946]
- Sfrp1 acts causally upstream of or within neural tube closure [genetic interaction: PMID 19850029]
- Sfrp1 acts causally upstream of or within neural crest cell fate commitment [mutant phenotype: PMID 20130188]
- Sfrp1 acts causally upstream of or within negative regulation of Wnt signaling pathway, planar cell polarity pathway [genetic interaction: PMID 18257070]
- Sfrp1 acts causally upstream of or within positive regulation of extrinsic apoptotic signaling pathway [mutant phenotype: PMID 14976225]
- Sfrp1 acts causally upstream of or within negative regulation of osteoclast differentiation (occurs in trabecular bone) [mutant phenotype: PMID 14976225]
- Sfrp1 acts causally upstream of or within Wnt signaling pathway, planar cell polarity pathway (part of neural tube closure; occurs in neural tube) [genetic interaction: PMID 18257070]
- Sfrp1 acts causally upstream of or within substrate adhesion-dependent cell spreading [sequence orthology: PMID 18156211]
- Sfrp1 acts causally upstream of or within negative regulation of osteoblast proliferation [mutant phenotype: PMID 14976225]
- Sfrp1 acts causally upstream of or within somatic stem cell population maintenance (acts on population of hematopoietic stem cell) [mutant phenotype: PMID 19664990]
- Sfrp1 acts causally upstream of or within bone trabecula formation (results in formation of anatomical entity femur) [mutant phenotype: PMID 14976225]
- Sfrp1 acts causally upstream of or within convergent extension involved in somitogenesis (occurs in trunk paraxial mesenchyme) [genetic interaction: PMID 18257070]
- Sfrp1 acts causally upstream of or within regulation of establishment of planar polarity [genetic interaction: PMID 19300477]
- Sfrp1 acts causally upstream of or within female gonad development (results in development of ductus deferens) [genetic interaction: PMID 19100252]
- Sfrp1 acts causally upstream of or within negative regulation of canonical Wnt signaling pathway (occurs in neuroblast (sensu Vertebrata)) [genetic interaction: PMID 19896444]
- Sfrp1 acts causally upstream of or within negative regulation of Wnt signaling pathway [genetic interaction: PMID 19300477]
Other statements:
- Sfrp1 (located in plasma membrane) [sequence orthology: PMID 18156211]